Automatic matches of the figure's words to Homo sapiens gene names (unchecked): AK2, PTPN2, FOXP3

Caption: Experimental evidence indicates that PTPN2 regulates apoptosis of pancreatic β-cells upon exposure to inflammatory cytokines by modulating phosphorylation of STAT1, which induces the mitochondrial apoptotic pathway. The T1D-associated variant rs1893217 in the PTPN2 gene has been associated with reduced IL-2 receptor signaling in response to IL-2, impacting the maintenance of FOXP3+ Tregs in T1D subjects. PTPN2 has also been shown to influence glucose homeostasis by dephosphorylating the insulin receptor b-chain in conjunction with the PTP1B phosphatase. In addition, PTPN2 impacts glucose levels by modulating STAT3 signaling downstream of the leptin receptor in the hypothalamus and in response to IL-6, repressing hepatic gluconeogenesis.
Paper: Protein Tyrosine Phosphatases and Type 1 Diabetes: Genetic and Functional Implications of PTPN2 and PTPN22. Karen Cerosaletti, et al. Rev Diabet Stud. 2012 Winter;9(4):188-200. PMC3740690, F1
Pathway figure: Protein Tyrosine Phosphatases and Type 1 Diabetes: Genetic and Functional Implications of PTPN2 and PTPN22
